Pathway: L-isoleucine biosynthesis
Organism: Streptococcus pneumoniae (strain CGSP14)

Class: Amino-acid biosynthesis

Sub-pathway: L-isoleucine from 2-oxobutanoate
Step 2 of 4: Ketol-acid reductoisomerase (NADP(+)), gene ilvC (SPCG_0441), UniProt B2ILY8, EC 1.1.1.86
  (2R)-2,3-dihydroxy-3-methylbutanoate + NADP(+) = (2S)-2-acetolactate + NADPH + H(+) [RHEA:22068]
  (2R,3R)-2,3-dihydroxy-3-methylpentanoate + NADP(+) = (S)-2-ethyl-2-hydroxy-3-oxobutanoate + NADPH + H(+) [RHEA:13493]
  Cofactors: Mg(2+)
  Function: Involved in the biosynthesis of branched-chain amino acids (BCAA). Catalyzes an alkyl-migration followed by a ketol-acid reduction of (S)-2-acetolactate (S2AL) to yield (R)-2,3-dihydroxy-isovalerate. In the isomerase reaction, S2AL is rearranged via a Mg-dependent methyl migration to produce 3-hydroxy-3-methyl-2-ketobutyrate (HMKB). In the reductase reaction, this 2-ketoacid undergoes a metal-dependent reduction by NADPH to yield (R)-2,3-dihydroxy-isovalerate.
  Evidence for the pathway: by sequence model
Step 3 of 4: Dihydroxy-acid dehydratase, gene ilvD (SPCG_2095), UniProt B2IN52, EC 4.2.1.9
  (2R)-2,3-dihydroxy-3-methylbutanoate => 3-methyl-2-oxobutanoate + H2O [RHEA:24809]
  (2R,3R)-2,3-dihydroxy-3-methylpentanoate => (S)-3-methyl-2-oxopentanoate + H2O [RHEA:27694]
  Cofactors: [2Fe-2S] cluster, Mg(2+)
  Evidence for the pathway: by sequence model
